Curated chemical-gene interactions, Comparative Toxicogenomics Database
Organism: Micropogonias undulatus

The compound binds to protein:
- ESR1, ESR2A, ESR2B (PMID 15001543)

Compound: Estrone (MeSH D004970)
